Cyanuric acid (cpd03962) in ModelSEED biochemistry

formula C3H3N3O3, charge 0, mass 129.0; SMILES O=c1[nH]c(=O)[nH]c(=O)[nH]1; InChIKey ZFSLODLOARCGLH-UHFFFAOYSA-N

Synonyms: 1,3,5-Triazin-2,4,6-triol; 1,3,5-triazine-2,4,6(1H,3H,5H)-trione; 1,3,5-triazine-2,4,6-triol; 2,4,6-trihydroxy-1,3,5-triazine; 2,4,6-trihydroxy-s-triazine; sym-triazine-2,4,6-triol; Cyanursaeure; Zyanursaeure

KEGG C06554; MetaCyc CYANURIC-ACID; ChEBI 38028

Formed in:
- H2O + H+ + N-Isopropylammelide <=> Cyanuric acid + 2-Propanamine (rxn03846, EC 3.5.4.42, 3.5.99.4)
- H2O + H+ + 2,4-Dihydroxy-6-(N'-ethyl)amino-1,3,5-triazine <=> Ethylamine + Cyanuric acid (rxn03858, EC 3.5.99.-)
- H2O + H+ + Ammelide <=> NH3 + Cyanuric acid (rxn04776, EC 3.5.99.4)
- H2O + H+ + N-Cyclopropylammelide <=> Cyanuric acid + Cyclopropylamine (rxn04781, EC 3.5.4.-)
- 1,3,5-triazine-2,4,6(1H,3H,5H)-trione <=> Cyanuric acid (rxn41299)
Consumed in:
- 2 H2O + Cyanuric acid => H+ + H2CO3 + Biuret (rxn03847, EC 3.5.2.15)
- H2O + Cyanuric acid => CO2 + Biuret (rxn05057, EC 3.5.2.15)
- H2O + Cyanuric acid => H+ + 1-carboxybiuret (rxn56904)